Regulatory mechanisms of macrophage glucose metabolism reprogramming in atherosclerosis
Metabolic Perspective on Atherosclerosis: Macrophage Reprogramming and Novel Therapeutic Targets. Zexun Wang, et al. J Am Heart Assoc. 2026 Jun 02;15(11). PMC13315353, F2

ARID3A indicates AT‐rich interaction domain 3A; ARNT, aryl hydrocarbon receptor nuclear translocator; DCA, dichloroacetate; eEF1A1, eukaryotic translation elongation factor 1 α1; HIF‐1α, hypoxia‐inducible factor 1‐α; KLF11, Krüppel‐like factor 11; LDH, lactate dehydrogenase; LPS, lipopolysaccharide; mTORC1, mechanistic target of rapamycin complex 1; NOX2, NADPH oxidase 2; PDH, pyruvate dehydrogenase; PFKFB3, 6‐phosphofructo‐2‐kinase/fructose‐2,6‐bisphosphatase 3; PKC‐δ, protein kinase C δ; PKM2, pyruvate kinase M2; Pnpt1, polyribonucleotide nucleotidyltransferase 1; PPARα, peroxisome proliferator‐activated receptor α; PPP, pentose phosphate pathway; S6K1, Ribosomal protein S6 kinase β‐1; SIRT1, sirtuin 1; TLR4, toll‐like receptor 4; and YAP1, yes‐associated protein 1

Possible Homo sapiens genes, matched automatically to the figure's text: F2, PFKFB3, ARNT, TLR4, SIRT1, PNPT1, PSAP, YAP1, KLF11, NLRP3
